Drug: Apimostinel (USAN)
KEGG drug D11299

Properties
Formula: C25H37N5O6
Exact mass: 503.2744
Mol weight: 503.59

Efficacy
Antidepressant, NMDA receptor modulator

Classification
Target-based classification of drugs > Ion channels > Ligand-gated ion channels > Glutamate (ionotropic), NMDA > GRIN (NMDAR)

Comment
Treatment of major depression disorder

Cross-references
CAS: 1421866-48-9
PubChem: 384585277
